Decreased LH release from Anterior Pituitary, Decreased GnRH stimulation of Anterior Pituitary Gonadotrophs
Key event 970, AOP-Wiki

Level of organisation: Cellular
Component: process luteinizing hormone secretion (GO:0032275), object Luteinizing hormone (CHEBI:81568), action decreased

Part of:
- Aromatase Inhibition leading to Ovulation Inhibition and Decreased Fertility in Female Rats (AOP 153, as key event)